SynGO synapse annotation of Oprd1
GO-CAM causal activity model. Organism: Rattus norvegicus.
Rationale: The paper characterizes the subcellular localization of both mu-type and delta-type opioid receptors using immuogold-silver and peroxidase labelling. Figure 1 is a quantification of the labelled profiles, showing a substantial labeling rate of delta-type opioid receptors at spines. Figure 2 presents a quantification, showing that in labelled spines, a small proportion of delta-tpye immunolabeling is at the postsynaptic membrane. Figure 6 is a scheme illustrating the main subcellular localization of the receptors.. Experimental description: 'Seven adult male Sprague Dawley rats (250-350 gm; Taconic, Germantown, NY) were anesthetized with sodium pentobarbital (100 mg/kg, i.p.).'
Gene products: Oprd1

Annotated activities:
1. activity of Oprd1 [PMID 11312309]
   occurs in: postsynaptic density membrane (part of striatum) [PMID 11312309]